# hsa-miR-200c-3p

Organism: Homo sapiens
Source: DIANA-TarBase

Experimentally supported targets (195):
ADGRV1, AGO2, AKAP11, ALDH1A3, ANKRD42, ANKRD44, ANLN, ARL2BP, ARL5A, ARPP19, ASH1L, ATG12, B4GALT6, BDP1, BIRC3, BLOC1S6, BLTP3B, BNIP3, BRD1, BTAF1, C5orf24, CAB39, CAMSAP2, CBL, CCDC117,
CD164, CDK13, CEP57, CFAP97, CFL2, CLCC1, CLIC4, CMTR2, CNEP1R1, COPS2, CPEB4, CREG1, CRKL, CRTAP, CSNK1G3, DDB2, DDX21, DDX3Y, DESI1, DHX29, DUSP1, EDNRA, EEA1, EFR3A, EIF3J,
EIF4B, ELK4, ERBIN, ERRFI1, ETS1, FAM199X, FAM8A1, FBLN5, FBXL3, FBXW11, FNDC3B, GABPB1, GATM, GDAP2, GFPT1, GOLIM4, GPBP1, GRIA3, GSE1, GSKIP, GTF2E1, HSPA13, HTT, ICA1, ITSN2,
JUN, KDM7A, KRAS, KRR1, KRT80, LARP1B, LGALS8, LMAN1, LNPEP, LPAR1, MARCHF6, MARCHF8, MARCKS, MGA, MGAT3, MIEF1, MMD, MRPS30, MYO9A, MYZAP, NAA16, NAP1L2, NAP1L5, NCOR2, NDFIP2,
NECTIN4, NEDD1, NIN, NPNT, NR5A2, NRBP1, NUP58, OGT, OSBPL8, OSTM1, PAN2, PCBP1, PCLAF, PDCD4, PEAK1, PHC3, PHF10, PIM2, PKIA, PLCG1, PLK2, POMZP3, PPP1CB, PPP1R3D, PRDM2,
PRKCSH, RAB4A, RANBP2, RBAK, RBM12B, RDX, REPS1, RHOA, RIC1, RNF139, RNF168, RO60, RSU1, RTN4, SAR1B, SCD, SDE2, SEC23A, SECISBP2L, SEPSECS, SERPINI1, SKP1, SLC30A5, SLC67A2, SMIM15,
SMURF2, SNX13, SPATS2L, SRSF1, ST7, STK17B, STX16, STX17, TAF7, TARDBP, TBP, TCF7L2, TGS1, THNSL1, TIMP2, TM9SF3, TMED10, TMEM123, TMEM64, TMX4, TNPO1, TPCN1, TPD52, TRAPPC8, TRIM59,
TTC3, UBE2R2, UGP2, USP25, USP9X, UTP23, VAT1L, VMP1, YES1, YIF1B, ZBTB38, ZC3H4, ZEB1, ZFAND6, ZMAT3, ZNF217, ZNF431, ZNF512B, ZNF638, ZYG11B
